Reaction: UDP (MNXM1102128) + 6-beta-OH-gliclazide-glucuronide (MNXM744459) = UDP-alpha-D-glucuronate (MNXM1104890) + 6-beta-OH-gliclazide (MNXM118435)
Mass and charge balanced.

The same reaction in each source database:
- BiGG: H+ + UDP C9H11N2O12P2 + 6-beta-OH-gliclazide-glucuronide = UDP-D-glucuronate + 6-beta-OH-gliclazide

Names: Glucuronidation of 6-beta-OH-gliclazide-glucuronide in hepatocytes

Source identifiers: BiGG 6BHGLZGLChr
MetaNetX MNXR154077
